Pias3 (protein inhibitor of activated STAT 3)
Mus musculus, TRRUST v2

Content: regulatory links found by sentence-based text mining and checked by hand

Repressed targets (3):
- Jak2 (Janus kinase 2): PMID 24486434
- Mitf (melanogenesis associated transcription factor): PMID 16368885
- Stat3 (signal transducer and activator of transcription 3): PMID 24486434
